Oleamide (cpd20918) in ModelSEED biochemistry

formula C18H35NO, charge 0, mass 281.0; SMILES CCCCCCCC/C=C\CCCCCCCC(N)=O; InChIKey FATBGEAMYMYZAF-KTKRTIGZSA-N

Synonyms: (9Z)-9-Octadecenamide; (9Z)-octadec-9-enamide; (9Z)-octadecenamide; (Z)-9-Octadecenamide; (Z)-Octadec-9-enoic acid amide; 9-Octadecenamide; 9Z-octadecenamide; Oleic acid amide

KEGG C19670; MetaCyc CPD6666-1; ChEBI 116314

Formed in:
- N-(9Z-octadecenoyl)-(2S)-hydroxyglycine <=> Glyoxalate + Oleamide (rxn54514)
Consumed in:
- H2O + Oleamide => NH3 + Oleate (rxn16379, EC 3.5.1.99)